MNXR167210: reaction in the MetaNetX namespace

Reaction: (5Z,8Z,11Z,14Z,17Z)-eicosapentaenoyl-CoA + 1-octadecanoyl-sn-glycero-3-phospho-(1D-myo-inositol) = 1-octadecanoyl-2-(5Z,8Z,11Z,14Z,17Z-eicosapentaenoyl)-sn-glycero-3-phospho-(1D-myo-inositol) + CoA
Mass and charge balanced.
Compounds:
- (5Z,8Z,11Z,14Z,17Z)-eicosapentaenoyl-CoA (MNXM1105681; chebi:73862), C41H60N7O17P3S, charge -4, SMILES CC/C=C\C/C=C\C/C=C\C/C=C\C/C=C\CCCC(=O)SCCNC(=O)CCNC(=O)[C@H](O)C(C)(C)COP(=O)([O-])OP(=O)([O-])OC[C@H]1O[C@@H](N2C=NC3=C2N=CN=C3N)[C@H](O)[C@@H]1OP(=O)([O-])[O-]
- 1-octadecanoyl-sn-glycero-3-phospho-(1D-myo-inositol) (MNXM1106088; chebi:74243), C27H52O12P, charge -1, SMILES CCCCCCCCCCCCCCCCCC(=O)OC[C@@H](O)COP(=O)([O-])O[C@@H]1[C@H](O)[C@H](O)[C@@H](O)[C@H](O)[C@H]1O
- 1-octadecanoyl-2-(5Z,8Z,11Z,14Z,17Z-eicosapentaenoyl)-sn-glycero-3-phospho-(1D-myo-inositol) (MNXM680604; chebi:74245), C47H80O13P, charge -1, SMILES CC/C=C\C/C=C\C/C=C\C/C=C\C/C=C\CCCC(=O)O[C@H](COC(=O)CCCCCCCCCCCCCCCCC)COP(=O)([O-])O[C@@H]1[C@H](O)[C@H](O)[C@@H](O)[C@H](O)[C@H]1O
- CoA (MNXM727276; chebi:57287), C21H32N7O16P3S, charge -4, SMILES CC(C)(COP(=O)([O-])OP(=O)([O-])OC[C@H]1O[C@@H](N2C=NC3=C2N=CN=C3N)[C@H](O)[C@@H]1OP(=O)([O-])[O-])[C@@H](O)C(=O)NCCC(=O)NCCS

The same reaction in each source database:
- Rhea 36839: 1-octadecanoyl-sn-glycero-3-phospho-(1D-myo-inositol) + (5Z,8Z,11Z,14Z,17Z)-eicosapentaenoyl-CoA = 1-octadecanoyl-2-(5Z,8Z,11Z,14Z,17Z-eicosapentaenoyl)-sn-glycero-3-phospho-(1D-myo-inositol) + CoA
